Protein lipoylation via endogenous pathway in Pelobacter propionicus (strain DSM 2379 / NBRC 103807 / OttBd1)

Class: Protein modification

Sub-pathway: protein N(6)-(lipoyl)lysine from octanoyl-[acyl-carrier-protein]
Step 1 of 2: Octanoyltransferase, gene lipB (Ppro_1031), UniProt A1AMT7, EC 2.3.1.181
  octanoyl-[ACP] + L-lysyl-[protein] = N(6)-octanoyl-L-lysyl-[protein] + holo-[ACP] + H(+) [RHEA:17665]
  Location: Cytoplasm
  Function: Catalyzes the transfer of endogenously produced octanoic acid from octanoyl-acyl-carrier-protein onto the lipoyl domains of lipoate-dependent enzymes. Lipoyl-ACP can also act as a substrate although octanoyl-ACP is likely to be the physiological substrate.
  Evidence for the pathway: by sequence model
Step 2 of 2: Lipoyl synthase, gene lipA (Ppro_1029), UniProt A1AMT5, EC 2.8.1.8
  [[Fe-S] cluster scaffold protein carrying a second [4Fe-4S](2+) cluster] + N(6)-octanoyl-L-lysyl-[protein] + 2 oxidized [2Fe-2S]-[ferredoxin] + 2 S-adenosyl-L-methionine + 4 H(+) = [[Fe-S] cluster scaffold protein] + N(6)-[(R)-dihydrolipoyl]-L-lysyl-[protein] + 4 Fe(3+) + 2 hydrogen sulfide + 2 5'-deoxyadenosine + 2 L-methionine + 2 reduced [2Fe-2S]-[ferredoxin] [RHEA:16585]
  Cofactors: [4Fe-4S] cluster
  Location: Cytoplasm
  Evidence for the pathway: by sequence model
